Carnitine metabolism in Salmonella newport (strain SL254)

Class: Amine and polyamine metabolism

Member: Crotonobetainyl-CoA reductase, gene caiA (SNSL254_A0077), UniProt B4T6J8, EC 1.3.8.13
  4-(trimethylamino)butanoyl-CoA + oxidized [electron-transfer flavoprotein] + H(+) = crotonobetainyl-CoA + reduced [electron-transfer flavoprotein] [RHEA:51584]
  Cofactors: FAD
  Location: Cytoplasm
  Function: Catalyzes the reduction of crotonobetainyl-CoA to gamma-butyrobetainyl-CoA.
  Evidence for the pathway: by sequence model
Member: Crotonobetaine/carnitine--CoA ligase, gene caiC (SNSL254_A0075), UniProt B4T6J6, EC 6.2.1.48
  4-(trimethylamino)butanoate + ATP + CoA = 4-(trimethylamino)butanoyl-CoA + AMP + diphosphate [RHEA:55960]
  crotonobetaine + ATP + CoA = crotonobetainyl-CoA + AMP + diphosphate [RHEA:30079]
  (R)-carnitine + ATP + CoA = (R)-carnitinyl-CoA + AMP + diphosphate [RHEA:28514]
  Function: Catalyzes the transfer of CoA to carnitine, generating the initial carnitinyl-CoA needed for the CaiB reaction cycle. Also has activity toward crotonobetaine and gamma-butyrobetaine.
  Evidence for the pathway: by sequence model
Member: Carnitinyl-CoA dehydratase, gene caiD (SNSL254_A0074), UniProt B4T6J5, EC 4.2.1.149
  (R)-carnitinyl-CoA = crotonobetainyl-CoA + H2O [RHEA:28338]
  Function: Catalyzes the reversible dehydration of L-carnitinyl-CoA to crotonobetainyl-CoA.
  Evidence for the pathway: by sequence model
Member: Carnitine operon protein CaiE, gene caiE (SNSL254_A0073), UniProt B4T6J4
  Function: Overproduction of CaiE stimulates the activity of CaiB and CaiD.
  Evidence for the pathway: by sequence model
Member: L-carnitine/gamma-butyrobetaine antiporter, gene caiT (SNSL254_A0078), UniProt B4T6J9
  4-(trimethylamino)butanoate(in) + (R)-carnitine(out) = 4-(trimethylamino)butanoate(out) + (R)-carnitine(in) [RHEA:29427]
  Location: Cell inner membrane; Multi-pass membrane protein
  Function: Catalyzes the exchange of L-carnitine for gamma-butyrobetaine.
  Evidence for the pathway: by sequence model
Member: Protein FixA, gene fixA (SNSL254_A0081), UniProt B4T6K2
  Function: Required for anaerobic carnitine reduction. May bring reductant to CaiA.
  Evidence for the pathway: by sequence model
